Dual regulation of GSK3 by the PI3K/Akt/GSK3 pathway and PLIN2
Chronic over-nutrition and dysregulation of GSK3 in diseases. Xunxian Liu, et al. Nutr Metab (Lond). 2016;13:49. PMC4972972, F1

Dual regulation of GSK3 by the PI3K/Akt/GSK3 pathway and PLIN2. Upon Wnt stimulation, the axin-GSK3-β-catenin complex (AGβC) is disassembled and the process is dependent of PLIN2 (denoted by curvy blue arrows) [1]. The released β-catenin from the AGβC complex activates transcription of factors involved in cell growth/survival (e.g. c-Myc, c/EBPα, and cyclin D1) or in insulin signaling (e.g. IRS1) [2], whereas the released GSK3 from the AGβC complex can be present in cytosol or recycle back to the AGβC complex [3]. The GSK3 activity is regulated mainly through the PI3K/Akt pathway that relays extracellular and intracellular (not shown) signals; − and + denote normal inhibitory and stimulatory signals, respectively, whereas −− and ++ (in red) denote over-inhibitory (e.g. the potency of the LY compounds used in (Ref 216)) and over-stimulatory (e.g. the potency of VEGF used in (Ref 5)) signals, respectively [4]. Different stages of kinase insensitivity and uncontrolled GSK3 activation are summarized in Table . Under − and −− conditions, the respective pSGSK3 levels are reduced but GSK3/pYGSK3 levels are increased (denoted by red blockage between the two) [5], perhaps inducing moderate and high activities of GSK3, respectively. Under ++ conditions, all the kinases tend to become insensitive (denoted by red blockages), generating unbridled GSK3 activity (Table ) that can phosphorylate its substrates and render their degradation [6]. Accumulation of cytosolic lipid droplets (CLD) alters the association of PLIN2 and its binding proteins such as Dishevelled (Dvl), β-catenin, c/EBPα, and IRS1 [7]. The bold blue lines denote high affinity between PLIN2 and CLD [8]. LRP5/6: lipoprotein receptor-related proteins 5/6; Fz, frizzled; Gα, guanine nucleotide binding protein α subunit

Possible Homo sapiens genes, matched automatically to the figure's text: LRP6, LRP5, PLIN2, CTNNB1, CCND1, IRS1, APC
